YFR018C (SGD:S000001914)
GO-CAM causal activity model. Organism: Saccharomyces cerevisiae S288C.

Annotated activities:
- YFR018C has no recorded biological process [no data found: GO_REF:0000015]
- YFR018C has zinc ion binding [automatically integrated combinatorial: PMID 30358795]
Other statements:
- YFR018C (located in endoplasmic reticulum) [high throughput direct assay: PMID 26928762]